Pathway figure: Pathways included in the model
Paper: Endothelial cells signaling and patterning under hypoxia: a mechanistic integrative computational model including the Notch-Dll4 pathway. Rebeca Hannah de Melo Oliveira, et al. Front Physiol. 2024;15(NA). PMC10917925, F2
Text mining of the figure suggests these Homo sapiens genes: HES1, HIF1A, NRP1, SRC, PTEN, PDK1, CIT

Caption: Pathways included in the model. (A) VEGF interacting with VEGFR1, VEGFR2, and NRP1. Inhibition of VEGFR2 by Hes1 and upregulation of VEGFR1. (B) Pathway leading to the downstream phosphorylation of Akt on ser473 and thr308 and activation of mTORC1. (C) Notch signaling pathway influenced by hypoxia. Green and blue colors represent different cells. DAPT, a γsecretase inhibitor, inhibits NICD cleavage by γsecretase. (D) HIF signaling pathway leads to the production of VEGFA. Solid green lines indicate normoxia-induced events. Red dashed lines indicate hypoxia-induced events. (E) Calcium cycling module includes current through the CRAC channels and PM pump, endoplasmic reticulum calcium cycling through SERCA and IP3R, and indirect stimulus of IP3 by VEGF. Na + -Ca2+ exchanger increases intracellular calcium concentration under hypoxia. (F) MAPK-ERK signaling pathway interacting with the calcium cycling module. In all diagrams, arrows pointing to other arrows represent a binding event, e.g., VEGF + R1 -> VR1
